Reaction: 2-Hydroxy-3-keto-5-methylthiopentenyl-1-phosphate (MNXM1371686) [side 1] = 2-Hydroxy-3-keto-5-methylthiopentenyl-1-phosphate (MNXM1371686) [side 2]
Mass and charge balanced. Transport between compartments.
Compounds:
- 2-Hydroxy-3-keto-5-methylthiopentenyl-1-phosphate (MNXM1371686; seedM:cpd11296), C6H9O6PS, charge -2, SMILES CSCCC(=O)C(=O)COP(=O)([O-])[O-]

The same reaction in each source database:
- ModelSEED: 2-Hydroxy-3-keto-5-methylthiopentenyl-1-phosphate [inside] = 2-Hydroxy-3-keto-5-methylthiopentenyl-1-phosphate [outside]

Names: TR_met17_c_m

Source identifiers: ModelSEED rxn33236
MetaNetX MNXR180287
